VASP Activation via the GA13/RhoA/PKA Pathway Mediates Cucurbitacin-B-Induced Actin Aggregation and Cofilin-Actin Rod Formation
VASP Activation via the Gα13/RhoA/PKA Pathway Mediates Cucurbitacin-B-Induced Actin Aggregation and Cofilin-Actin Rod Formation. Yan-Ting Zhang, et al. PLoS One. 2014;9(4):e93547. PMC3972149, Figure 5

Dashed arrows and question marks indicate unidentifed/unconfirmed signaling components.

Candidate Homo sapiens genes, from OCR of the figure and alias matching: PRKACA, ACTG2, PRKAR2B, CFL2, DSTN, VASP, ACTC1, PRKAR1A, CFL1, ACTG1, RHOA, PRKAR2A, PRKACG, ACTB, PRKAR1B, NMUR1, KNTC1, RYR1, PRKACB, ACTA2, ACTA1
